One subsystem of Recon 2, a genome-scale metabolic model of Homo sapiens, version 2.04: 14 reactions and 5 genes.

1. RE2677, EC 2.4.1.47
   UDP-D-galactose(2-) + N-acylsphingosine => H+ + UDP + D-galactosyl-N-acylsphingosine  (cytosol)
   Evidence: PMID 423891, 9125199

2. RE2666
   UDP-D-galactose(2-) + D-galactosyl-N-acylsphingosine => H+ + UDP + Digalactosylceramide  (cytosol)
   Evidence: PMID 7930586

3. RE2677, EC 2.4.1.47
   UDP-D-galactose(2-) + N-acylsphingosine => H+ + UDP + D-galactosyl-N-acylsphingosine  (extracellular space)
   Evidence: PMID 423891, 9125199
   Note: IT - fixed proton

4. RE2677, EC 2.4.1.47
   UDP-D-galactose(2-) + N-acylsphingosine => H+ + UDP + D-galactosyl-N-acylsphingosine  (Golgi apparatus)
   Evidence: PMID 423891, 9125199

5. RE2666
   UDP-D-galactose(2-) + D-galactosyl-N-acylsphingosine => H+ + UDP + Digalactosylceramide  (Golgi apparatus)
   Genes: B4GALT6
   Evidence: PMID 7930586

6. RE2677, EC 2.4.1.47
   UDP-D-galactose(2-) + N-acylsphingosine => H+ + UDP + D-galactosyl-N-acylsphingosine  (nucleus)
   Evidence: PMID 423891, 9125199
   Note: IT - fixed proton

7. RE2677, EC 2.4.1.47
   N-acylsphingosine + UDP-D-galactose(2-) => H+ + UDP + D-galactosyl-N-acylsphingosine  (endoplasmic reticulum)
   Genes: (UGT8) or (B4GALT6)
   Evidence: PMID 423891, 9125199
   Note: IT - fixed proton

8. RE2680
   UDP-D-galactose(2-) + D-glucosyl-N-acylsphingosine => H+ + UDP + beta-D-Galactosyl-1,4-beta-D-glucosylceramide  (cytosol)
   Evidence: PMID 11172001

9. RE2722, EC 2.8.2.11
   (2R,3S,4R,5R)-5-(6-amino-9H-purin-9-yl)-4-hydroxy-2-({[(sulfonatooxy)phosphinato]oxy}methyl)oxolan-3-yl phosphate + beta-D-Galactosyl-1,4-beta-D-glucosylceramide => adenosine 3',5'-bismonophosphate(4-) + Lactosylceramide sulfate  (cytosol)
   Genes: (GAL3ST1) or (SULT1A3)
   Evidence: PMID 1330860 Closed in the default model.

10. RE2680
   UDP-D-galactose(2-) + D-glucosyl-N-acylsphingosine => H+ + UDP + beta-D-Galactosyl-1,4-beta-D-glucosylceramide  (Golgi apparatus)
   Genes: B4GALT6
   Evidence: PMID 11172001

11. RE2717, EC 3.2.1.46
   H2O + psychosine(1+) <=> sphingosine(1+) + D-Galactose  (lysosome)
   Genes: GALC
   Evidence: PMID 8281145

12. RE2718, EC 2.8.2.11
   (2R,3S,4R,5R)-5-(6-amino-9H-purin-9-yl)-4-hydroxy-2-({[(sulfonatooxy)phosphinato]oxy}methyl)oxolan-3-yl phosphate + psychosine(1+) => H+ + adenosine 3',5'-bismonophosphate(4-) + Psychosine sulfate  (cytosol)
   Genes: (GAL3ST1) or (SULT1A3)
   Evidence: PMID 1330860

13. RE2718, EC 2.8.2.11
   (2R,3S,4R,5R)-5-(6-amino-9H-purin-9-yl)-4-hydroxy-2-({[(sulfonatooxy)phosphinato]oxy}methyl)oxolan-3-yl phosphate + psychosine(1+) => H+ + adenosine 3',5'-bismonophosphate(4-) + Psychosine sulfate  (Golgi apparatus)
   Genes: GAL3ST1
   Evidence: PMID 1330860

14. RE2722, EC 2.8.2.11
   galactosyl glucosyl ceramide + (2R,3S,4R,5R)-5-(6-amino-9H-purin-9-yl)-4-hydroxy-2-({[(sulfonatooxy)phosphinato]oxy}methyl)oxolan-3-yl phosphate => adenosine 3',5'-bismonophosphate(4-) + Lactosylceramide sulfate  (Golgi apparatus)
   Genes: GAL3ST1
   Evidence: PMID 1330860 Closed in the default model.

Genes: B4GALT6, UGT8, GALC, GAL3ST1, SULT1A3

Subsystem: Glycosphingolipid metabolism